Organism: Salmonella arizonae (strain ATCC BAA-731 / CDC346-86 / RSK2980)

Member: Lipopolysaccharide core heptose(II)-phosphate phosphatase, gene ais (SARI_00601), UniProt A9MJC7, EC 3.1.3.-
  Location: Periplasm
  Function: Catalyzes the dephosphorylation of heptose(II) of the outer membrane lipopolysaccharide core.
  Evidence for the pathway: by sequence model

Pathway: lipopolysaccharide metabolism (bacterial outer membrane biogenesis) in Salmonella arizonae (strain ATCC BAA-731 / CDC346-86 / RSK2980).
